epinephrine biosynthetic process (rat)
GO-CAM causal activity model. Organism: Rattus norvegicus.

Activities:
1. phenylalanine 4-monooxygenase activity, enabled by Pah [PMID 16953590]
   phenylalanine + tetrahydropterin => L-tyrosine [PMID 16953590]
   part of: dopamine biosynthetic process [PMID 16953590]
2. tyrosine 3-monooxygenase activity, enabled by Th [PMID 20025246, RGD:4139888]
   tetrahydropterin + L-tyrosine => L-dopa + 6,7-dihydrobiopterin [PMID 20025246, RGD:4139888]
   occurs in: synaptic vesicle [PMID 15496595, RGD:1580025]
   part of: dopamine biosynthetic process from tyrosine [PMID 19584816, PMID 2427363, RGD:1580046, RGD:5130972]
3. aromatic-L-amino-acid decarboxylase activity, enabled by Ddc [PMID 10569946]
   L-dopa => dopamine [PMID 10569946]
   occurs in: synaptic vesicle [PMID 19903816]
   part of: dopamine biosynthetic process from tyrosine [PMID 10569946]
4. dopamine beta-monooxygenase activity, enabled by Dbh [PMID 1278239]
   dopamine => noradrenaline [PMID 1278239]
   part of: norepinephrine biosynthetic process [PMID 1278239]
5. phenylethanolamine N-methyltransferase activity, enabled by Pnmt [pmid:13863458]
   noradrenaline => adrenaline + S-adenosyl-L-methionine [pmid:13863458]

Gene products: Dbh, Ddc, Pah, Pnmt, Th